DTTP biosynthesis in Xylella fastidiosa (strain 9a5c)

Class: Pyrimidine metabolism

Member: Thymidylate synthase, gene thyA (XF_2332), UniProt Q9PB13, EC 2.1.1.45
  dUMP + (6R)-5,10-methylene-5,6,7,8-tetrahydrofolate = 7,8-dihydrofolate + dTMP [RHEA:12104]
  Location: Cytoplasm
  Function: Catalyzes the reductive methylation of 2'-deoxyuridine-5'-monophosphate (dUMP) to 2'-deoxythymidine-5'-monophosphate (dTMP) while utilizing 5,10-methylenetetrahydrofolate (mTHF) as the methyl donor and reductant in the reaction, yielding dihydrofolate (DHF) as a by-product. This enzymatic reaction provides an intracellular de novo source of dTMP, an essential precursor for DNA biosynthesis.
  Evidence for the pathway: by sequence model
